Organism: Pseudomonas aeruginosa PAO1
Location: Unknown
General function: carbohydrate metabolic process
Specific function: isomerase activity, catalytic activity, carbohydrate binding

Gene Ontology:
Function: isomerase activity; catalytic activity; carbohydrate binding
Process: carbohydrate metabolic process

Protein: hypothetical protein (PA3185)